Mechanism on this research
Inhibition of the Keap1/Nrf2 Signaling Pathway Significantly Promotes the Progression of Type 1 Diabetes Mellitus. Yanmei Lou, et al. Oxid Med Cell Longev. 2021;2021:7866720. PMC7884168, F8

Schematic diagram of mechanism on this research. The Keap1/Nrf2 signaling pathway is closely involved in the pathogenesis and progression of T1DM. The Keap1/Nrf2 signaling pathway could effectively suppress ALX-stimulated intracellular ROS overproduction to protect pancreatic β-cell from oxidative stress-induced DNA damage, thereby contributing to the suppression of T1DM development. Conversely, inhibition of the Keap1/Nrf2 signaling pathway significantly promotes the progression of T1DM.
